Curated chemical-gene interactions, Comparative Toxicogenomics Database
Organism: organism not stated

The compound results in increased activity of:
- RAPGEF3 (PMID 21745194)

Interactions in context:
- the compound binds to and results in increased activity of RAPGEF3 protein (PMID 19167487)

Compound: 8-(4-chloro-phenylthio)-2'-O-methyladenosine-3'-5'-cyclic monophosphate (MeSH C473217)
